Causal activity model. Organism: Danio rerio.

1. activity of nrl [PMID 38261312]
   is causally upstream of or within photoreceptor cell fate specification [PMID 38261312]

Gene products: nrl

Model: Photoreceptor cell specification enabled by nrl Drer